Reactions and enzymes of one metabolic pathway
- carboxymethylenebutenolidase (EC 3.1.1.45) [Saccharomyces cerevisiae S288C YDL086W; Escherichia coli K-12 ysgA]: 4-carboxymethylenebut-2-en-4-olide + H2O = 4-oxohex-2-enedioate
   note: natural substrates
   ids: KEGG R03893,R06838; MetaCyc CARBOXYMETHYLENEBUTENOLIDASE-RXN,RXN-9868; BRENDA BR11718,BS364273
- 2-Chloro-4-carboxymethylenebut-2-en-1,4-olide isomerase (EC 5.2.1.10): cis-2-Chloro-4-carboxymethylenebut-2-en-1,4-olide = trans-2-chloro-4-carboxymethylenebut-2-en-1,4-olide
   note: natural substrates
   ids: KEGG R04576; MetaCyc 5.2.1.10-RXN; BRENDA BR209
- carboxymethylenebutenolidase (EC 3.1.1.45) [Saccharomyces cerevisiae S288C YDL086W; Escherichia coli K-12 ysgA]: cis-2-Chloro-4-carboxymethylenebut-2-en-1,4-olide + H2O <=> 2-Chloromaleylacetate
   note: natural substrates
   ids: KEGG R05511; MetaCyc DIENELACHYDRO-RXN,RXN-9857
- Muconate cycloisomerase (EC 5.5.1.1); Chloromuconate cycloisomerase (EC 5.5.1.7): (2R)-2-chloro-2,5-dihydro-5-oxofuran-2-acetate = 3-chloro-cis,cis-muconate
   note: natural substrates
   ids: KEGG R04259; MetaCyc RXN-9892; BRENDA BR265,BS399535
- 4-hydroxymuconic-semialdehyde dehydrogenase (EC 1.2.1.61): 4-hydroxymuconic semialdehyde + NAD+ + H2O = maleylacetate + NADH + H+
   note: natural substrates
   ids: KEGG R05236; MetaCyc 1.2.1.61-RXN; BRENDA BR29417
- chlorobenzene dihydrodiol dehydrogenase (EC 1.3.1.119); cis-1,2-dihydrobenzene-1,2-diol dehydrogenase (EC 1.3.1.19); trans-1,2-dihydrobenzene-1,2-diol dehydrogenase (EC 1.3.1.20) [Homo sapiens AKR1C1, AKR1C2, DHDH; Mus musculus Dhdh]; 1,6-dihydroxycyclohexa-2,4-diene-1-carboxylate dehydrogenase (EC 1.3.1.25); cis-1,2-dihydro-1,2-dihydroxynaphthalene dehydrogenase (EC 1.3.1.29); 3alpha-hydroxysteroid 3-dehydrogenase (Si-specific) (EC 1.1.1.50): cis-1,2-dihydrobenzene-1,2-diol + NAD+ = catechol + NADH + H+
   note: natural substrates
   ids: KEGG R00812; MetaCyc 1.3.1.19-RXN; SABIO-RK 11283; BRENDA BR36804
- pentachlorophenol monooxygenase (EC 1.14.13.50): pentachlorophenol + NADPH + H+ + O2 = 2,3,5,6-tetrachloro-1,4-benzoquinone + NADP+ + chloride + H2O
   note: natural substrates
   ids: KEGG R03982; MetaCyc PCP4MONO-RXN; BRENDA BR40415
- hydroquinone 1,2-dioxygenase (EC 1.13.11.66): benzene-1,4-diol + O2 = (2Z,4E)-4-hydroxy-6-oxohexa-2,4-dienoate
   note: natural substrates
   ids: KEGG R05246; MetaCyc RXN-8740; BRENDA BR50250,BS420786
- 2,4,6-trichlorophenol monooxygenase (EC 1.14.14.173): 2,4,6-trichlorophenol + FADH2 + O2 = 2,6-dichloro-1,4-benzoquinone + Cl- + FAD + H2O
   note: chlorophenol 4-monooxygenase; natural substrates
   ids: KEGG R05449; MetaCyc RXN-20721; BRENDA BR53070
- 2-haloacid dehalogenase (configuration-inverting) (EC 3.8.1.10); (S)-2-haloacid dehalogenase (EC 3.8.1.2); haloacetate dehalogenase (EC 3.8.1.3); haloalkane dehalogenase (EC 3.8.1.5); (R)-2-haloacid dehalogenase (EC 3.8.1.9): monochloroacetate + H2O = glycolate + HCl
   note: natural substrates
   ids: KEGG R05287; MetaCyc DHLBXANAU-RXN; BRENDA BS141612
-  (EC 4.5.1); hexachlorocyclohexane dehydrochlorinase (EC 4.5.1.B1): gamma-hexachlorocyclohexane = gamma-pentachlorocyclohexene + HCl
   note: natural substrates
   ids: KEGG R05386; MetaCyc LINA1-RXN; BRENDA BS417024
- no enzyme assigned;  (EC 1.13.11); hydroquinone 1,2-dioxygenase (EC 1.13.11.66): 2,6-Dichlorohydroquinone + Oxygen + H2O <=> 2-Chloromaleylacetate + Hydrochloric acid
   note: 2,6-dichloro-p-hydroquinone 1,2-dioxygenase; natural substrates
   ids: KEGG R05408; MetaCyc 26DICHDIOX-RXN; BRENDA BS419842
-  (EC 1.13.11);  (EC 1.13.11.M6): 3,6-Dichlorocatechol + Oxygen <=> 2,5-Dichloro-cis,cis-muconate
   note: chlorocatechol 1,2-dioxygenase; natural substrates
   ids: KEGG R05409; MetaCyc CHLOROCATDIOXY-RXN
- chlorobenzene dioxygenase (EC 1.14.12.26): 1,4-Dichlorobenzene + Oxygen + NADH + H+ <=> 3,6-Dichloro-cis-1,2-dihydroxycyclohexa-3,5-diene + NAD+
   note: chlorobenzene dioxygenase; natural substrates
   ids: KEGG R05429; MetaCyc DIOXYXANFL-RXN
- no enzyme assigned;  (EC 1.14.13): 2,4,5-Trichlorophenoxyacetic acid + Oxygen + NADH + H+ <=> 2,4,5-Trichlorophenol + Glyoxylate + NAD+ + H2O
   note: 2,4,5-trichlorophenoxyacetic acid oxygenase; natural substrates
   ids: KEGG R05418; MetaCyc RXN-10133
-  (EC 1.14.14): 2,4,5-Trichlorophenol + FADH2 + Oxygen <=> 2,5-Dichloro-p-benzoquinone + FAD + H2O + Cl-
   note: chlorophenol 4-monooxygenase; natural substrates
   ids: KEGG R05447; MetaCyc RXN-10134
-  (EC 1.14.14): 2,5-Dichlorohydroquinone + FADH2 + Oxygen <=> 5-Chloro-2-hydroxy-p-benzoquinone + FAD + H2O + Cl-
   note: chlorophenol 4-monooxygenase; natural substrates
   ids: KEGG R05446; MetaCyc RXN-10135
-  (EC 1.14.11): 2,4-Dichlorophenoxyacetate + 2-Oxoglutarate + Oxygen <=> 2,4-Dichlorophenol + Glyoxylate + Succinate + CO2
   note: 2,4-dichlorophenoxyacetate alpha-ketoglutarate dioxygenase; natural substrates
   ids: KEGG R05419; MetaCyc RXN-9863
- chlorobenzene dioxygenase (EC 1.14.12.26): 1,2,4-Trichlorobenzene + NADH + H+ + Oxygen <=> 3,4,6-Trichloro-cis-1,2-dihydroxycyclohexa-3,5-diene + NAD+
   note: chlorobenzene dioxygenase, tcbA; natural substrates
   ids: KEGG R06831; MetaCyc RXN-9877
-  (EC 1.13.11);  (EC 1.13.11.M6): 3,4,6-Trichlorocatechol + Oxygen <=> 2,3,5-Trichloro-cis,cis-muconate
   note: tcbC; natural substrates
   ids: KEGG R06833; MetaCyc RXN-9888
-  (EC 1.14.13): 2,6-Dichlorophenol + Oxygen + NADH + H+ <=> 2,6-Dichlorohydroquinone + NAD+ + H2O
   note: chlorophenol 4-monooxygenase; natural substrates
   ids: KEGG R05448
-  (EC 1.14.11): 4-Chlorophenoxyacetate + 2-Oxoglutarate + Oxygen <=> 4-Chlorophenol + Glyoxylate + Succinate + CO2
   note: natural substrates
   ids: KEGG R05493
-  (EC 1.14): 4-Chloroaniline + Oxygen + 2 H+ <=> 4-Chlorocatechol + Ammonia
   note: aniline oxygenase; natural substrates
   ids: KEGG R07793
-  (EC 1.14.12): 1,2,3,4-Tetrachlorobenzene + Oxygen + NADH + H+ <=> cis-Chlorobenzene dihydrodiol + NAD+
   note: chlorobenzene dioxygenase; natural substrates
   ids: KEGG R09130
-  (EC 1.14.12): 1,2,3,4-Tetrachlorobenzene + Oxygen + NADPH + H+ <=> cis-Chlorobenzene dihydrodiol + NADP+
   note: chlorobenzene dioxygenase; natural substrates
   ids: KEGG R09131
- chlorobenzene dihydrodiol dehydrogenase (EC 1.3.1.119): 3,6-dichlorobenzene cis-dihydrodiol + NAD+ = 3,6-dichlorocatechol + NADH + H+
   note: cis-chlorobenzene dihydrodiol dehydrogenase, TcbB; natural substrates
   ids: KEGG R05397; MetaCyc CHLOROBENDDH-RXN; BRENDA BS444676
- maleylacetate reductase (EC 1.3.1.32): 2,5-dichloromaleylacetate + NADH = 2-chloro-3-oxohexanedioic acid + NAD+ + Cl-
   note: natural substrates
   ids: KEGG R06848; BRENDA BS258489
-  (EC 1.14.13); phenol 2-monooxygenase (NADPH) (EC 1.14.13.7); phenol 2-monooxygenase (FADH2) (EC 1.14.14.20); NAD(P)H dehydrogenase (quinone) (EC 1.6.5.2) [Homo sapiens NQO1; Mus musculus Nqo1; Escherichia coli K-12 chrR, kefF, kefG, nfsB, wrbA, qorB; Arabidopsis thaliana FQR1, At4g27270, At4g36750, At5g58800, NQR]: quinol + O2 + NADPH = 1,2,4-trihydroxybenzene + NADP+ + H2O
   note: natural substrates
   ids: KEGG R06851; SABIO-RK 6426; BRENDA BS288285
-  (EC SPONTANEOUS): 1,2,4-Trichlorobenzene + Hydrochloric acid <=> 1,3,4,6-Tetrachloro-1,4-cyclohexadiene
   note: spontaneous; natural substrates
   ids: KEGG R05483; MetaCyc LINABSPON-RXN
- no enzyme assigned: 1,2,4-Trichlorobenzene <=> 1,4-Dichlorobenzene
   note: unclear reaction; natural substrates
   ids: KEGG R06849
-  (EC 4.5.1): 5-Chloro-1,2,4-trihydroxybenzene <=> 2-Hydroxy-1,4-benzoquinone + Hydrochloric acid
   note: natural substrates
   ids: KEGG R05388; MetaCyc RXN-10136
- no enzyme assigned;  (EC 2.5.1): Hydrochloric acid + Hydroquinone + Glutathione disulfide <=> Chlorohydroquinone + 2 Glutathione
   note: 2,5-dichlorohydroquinone reductive dehalogenase; LinD; natural substrates
   ids: KEGG R05267; MetaCyc RXN-12506
-  (EC 1.97.1): 2,4-Dichlorophenoxyacetate + H+ + 2 e- <=> 4-Chlorophenoxyacetate + Cl-
   note: 2,4-D dehalogenase; natural substrates
   ids: KEGG R05505
-  (EC SPONTANEOUS): 2-Chloro-2,5-dihydro-5-oxofuran-2-acetate <=> cis-4-Carboxymethylenebut-2-en-4-olide + Hydrochloric acid
   note: spontaneous; natural substrates
   ids: KEGG R04500; MetaCyc RXN-9893
- dichloromuconate cycloisomerase (EC 5.5.1.11): 2,4-Dichloro-cis,cis-muconate <=> trans-2-Chloro-4-carboxymethylenebut-2-en-1,4-olide + Hydrochloric acid
   note: natural substrates
   ids: KEGG R05393
- no enzyme assigned: beta-1,2,3,4,5,6-Hexachlorocyclohexane <=> delta-3,4,5,6-Tetrachlorocyclohexene + 2 Cl-
   note: natural substrates
   ids: KEGG R05533
- haloalkane dehalogenase (EC 3.8.1.5): beta-1,2,3,4,5,6-Hexachlorocyclohexane + H2O <=> beta-2,3,4,5,6-Pentachlorocyclohexanol + Hydrochloric acid
   note: natural substrates
   ids: KEGG R07669
- no enzyme assigned: 2-Chloro-3-oxoadipate <=> Chloroacetic acid + Succinate
   note: unclear reaction; natural substrates
   ids: KEGG R06855
-  (EC 1.97.1): 2,4-Dichloroaniline + 2 H+ <=> 4-Chloroaniline + Hydrochloric acid
   note: 2,4-dichloroaniline dehalogenase; natural substrates
   ids: KEGG R07794
- Chloromuconate cycloisomerase (EC 5.5.1.7): Tetrachloro-cis,cis-muconate <=> 2,3,5-Trichlorodienelactone + Hydrochloric acid
   note: natural substrates
   ids: KEGG R09135
- Chloromuconate cycloisomerase (EC 5.5.1.7): trans-2-Chloro-4-carboxymethylenebut-2-en-1,4-olide + Hydrochloric acid <=> 2,5-Dichloro-cis,cis-muconate
   note: natural substrates
   ids: KEGG R05392
- maleylacetate reductase (EC 1.3.1.32): 2-chloromaleylacetate + NADH = 2-maleylacetate + Cl- + NAD+
   note: natural substrates
   ids: KEGG R05355; BRENDA BS258484
- Muconate cycloisomerase (EC 5.5.1.1): 3-Chloro-cis,cis-muconate <=> Protoanemonin + Hydrochloric acid + CO2
   note: possible multi-step reaction   Ref.: 1. PMID:7493952; natural substrates, multi-step reaction
   ids: KEGG R05390; SABIO-RK 4996
- tetrachlorohydroquinone reductive dehalogenase (EC 1.21.4.5): 2,6-dichlorohydroquinone + Cl- + glutathione disulfide = 2,3,6-trichlorohydroquinone + 2 glutathione
   note: tetrachloro-p-hyrodoquinone reductive dehalogenase, PcpC; natural substrates
   ids: KEGG R05403; MetaCyc TECH2REDHAL-RXN; BRENDA BR52571
- tetrachlorohydroquinone reductive dehalogenase (EC 1.21.4.5): 2,3,6-trichlorohydroquinone + Cl- + glutathione disulfide = 2,3,5,6-tetrachlorohydroquinone + 2 glutathione
   note: tetrachloro-p-hyrodoquinone reductive dehalogenase, PcpC; natural substrates
   ids: KEGG R05402; MetaCyc TECH1REDHAL-RXN; BRENDA BR52572
-  (EC 4.5.1); hexachlorocyclohexane dehydrochlorinase (EC 4.5.1.B1): gamma-pentachlorocyclohexene = 1,3,4,6-tetrachloro-1,4-cyclohexadiene + HCl
   note: natural substrates
   ids: KEGG R05387; MetaCyc LINA2-RXN; BRENDA BS417025
- 2,4-dichlorophenol 6-monooxygenase (EC 1.14.13.20); phenol 2-monooxygenase (NADPH) (EC 1.14.13.7): 2,4-dichlorophenol + NADPH + H+ + O2 = 3,5-dichlorocatechol + NADP+ + H2O
   note: natural substrates
   ids: KEGG R03997; MetaCyc 24-DICHLOROPHENOL-6-MONOOXYGENASE-RXN; BRENDA BR40433
- chlorobenzene dihydrodiol dehydrogenase (EC 1.3.1.119): 3,4,6-Trichloro-cis-1,2-dihydroxycyclohexa-3,5-diene + NAD+ <=> 3,4,6-Trichlorocatechol + NADH + H+
   note: tcbB; natural substrates
   ids: KEGG R06832; MetaCyc RXN-9880
- Chloromuconate cycloisomerase (EC 5.5.1.7): 2,3,5-Trichloro-cis,cis-muconate <=> 2,5-Dichloro-carboxymethylenebut-2-en-4-olide + Hydrochloric acid
   note: tcbD; natural substrates
   ids: KEGG R06834
- no enzyme assigned: 2,6-Dichlorohydroquinone + H2O <=> 6-Chlorobenzene-1,2,4-triol + Hydrochloric acid
   note: 2,6-DiCH chlorohydolase; natural substrates
   ids: KEGG R05445; MetaCyc DICHCYCLO-RXN
- 2,4-dichlorophenol 6-monooxygenase (EC 1.14.13.20); phenol 2-monooxygenase (NADPH) (EC 1.14.13.7): 4-chlorophenol + NADPH + O2 = 5-chlorocatechol + NADP+ + H2O
   note: natural substrates
   ids: KEGG R05441; MetaCyc RXN-10125; BRENDA BS386143
- catechol 1,2-dioxygenase (EC 1.13.11.1);  (EC 1.13.11.M6): 4-chlorocatechol + O2 = (2E,4Z)-3-chlorohexa-2,4-dienedioate
   note: catechol 1,2-dioxygenase; natural substrates
   ids: KEGG R04258; MetaCyc RXN-9870; BRENDA BS260575
- catechol 2,3-dioxygenase (EC 1.13.11.2) [Bacillus subtilis subsp. subtilis str. 168 catE]: 4-chlorocatechol + O2 = 5-chloro-2-hydroxymuconic semialdehyde
   note: Ref.: 1. Mol Cells 2000;10(4):475-479; natural substrates
   ids: KEGG R05406; BRENDA BS288969
-  (EC 1.3.1): cis-Chlorobenzene dihydrodiol + NAD+ <=> Tetrachlorocatechol + NADH + H+
   note: cis-chlorobenzene dihydrodiol dehydrogenase; natural substrates
   ids: KEGG R09132
-  (EC 1.3.1): cis-Chlorobenzene dihydrodiol + NADP+ <=> Tetrachlorocatechol + NADPH + H+
   note: cis-chlorobenzene dihydrodiol dehydrogenase; natural substrates
   ids: KEGG R09133
- haloalkane dehalogenase (EC 3.8.1.5): 1,3,4,6-tetrachloro-1,4-cyclohexadiene + H2O = 2,4,5-trichloro-2,5-cyclohexadiene-1-ol + chloride
   note: natural substrates
   ids: KEGG R05369; BRENDA BS394607
- no enzyme assigned: 1,4-Dichlorobenzene <=> Chlorobenzene
   note: unclear reaction; natural substrates
   ids: KEGG R06850
- 2-hydroxy-1,4-benzoquinone reductase (EC 1.6.5.7); dihydrolipoyl dehydrogenase (EC 1.8.1.4) [Homo sapiens DLD; Mus musculus Dld; Saccharomyces cerevisiae S288C LPD1; Escherichia coli K-12 lpdA; Arabidopsis thaliana LPD1, LPD2; Bacillus subtilis subsp. subtilis str. 168 pdhD, bfmBC, acoL]: 2-hydroxy-1,4-benzoquinone + NADH + H+ = hydroxyquinol + NAD+
   note: hydroxybenzoquinone reductase; natural substrates
   ids: KEGG R05399; MetaCyc 1.6.5.7-RXN; BRENDA BR29457
- no enzyme assigned;  (EC 2.5.1): 2,5-Dichlorohydroquinone + 2 Glutathione <=> Chlorohydroquinone + Glutathione disulfide + Hydrochloric acid
   note: 2,5-dichlorohydroquinone reductive dehalogenase; LinD; natural substrates
   ids: KEGG R05269; MetaCyc LIND-RXN
- no enzyme assigned: delta-3,4,5,6-Tetrachlorocyclohexene <=> 5,6-Dichloro-1,3-cyclohexadiene + 2 Cl-
   note: incomplete reaction (unidentified electron-donor)   subsequently R05535 or R05536; natural substrates
   ids: KEGG R05534
- haloalkane dehalogenase (EC 3.8.1.5): beta-2,3,4,5,6-Pentachlorocyclohexanol + H2O <=> beta-2,3,5,6-Tetrachloro-1,4-cyclohexanediol + Hydrochloric acid
   note: natural substrates
   ids: KEGG R07670
- carboxymethylenebutenolidase (EC 3.1.1.45) [Saccharomyces cerevisiae S288C YDL086W; Escherichia coli K-12 ysgA]: 2,3,5-Trichlorodienelactone + H2O <=> 2,3,5-Trichloromaleylacetate
   note: natural substrates
   ids: KEGG R09136
- carboxymethylenebutenolidase (EC 3.1.1.45) [Saccharomyces cerevisiae S288C YDL086W; Escherichia coli K-12 ysgA]: protoanemonin + H2O = cis-acetylacrylate
   note: natural substrates
   ids: KEGG R05510; BRENDA BS73264
-  (EC 1.13.11); catechol 1,2-dioxygenase (EC 1.13.11.1);  (EC 1.13.11.M6): 3,5-dichlorocatechol + O2 = (2E,4E)-2,4-dichlorohexa-2,4-dienedioate
   note: 3,5-dichlorocatechol 1,2-dioxygenase; natural substrates
   ids: KEGG R05407; MetaCyc RXN-9855; BRENDA BS417851
- carboxymethylenebutenolidase (EC 3.1.1.45) [Saccharomyces cerevisiae S288C YDL086W; Escherichia coli K-12 ysgA]: 2,5-Dichloro-carboxymethylenebut-2-en-4-olide + H2O <=> 2,5-Dichloro-4-oxohex-2-enedioate
   note: tcbE; natural substrates
   ids: KEGG R06835; MetaCyc RXN-9890
-  (EC 1.97.1): 5-Chloro-2-hydroxymuconic semialdehyde + H+ <=> 2-Hydroxymuconate semialdehyde + Cl-
   note: 5-chloro-2-hydroxymuconic semialdehyde dehalogenase; natural substrates
   ids: KEGG R05504
- catechol 1,2-dioxygenase (EC 1.13.11.1): tetrachlorocatechol + O2 = cis,cis-tetrachloromuconic acid
   note: natural substrates
   ids: KEGG R09134; BRENDA BS260587
- haloalkane dehalogenase (EC 3.8.1.5): 2,4,5-Trichloro-2,5-cyclohexadiene-1-ol + H2O <=> 2,5-Dichloro-2,5-cyclohexadiene-1,4-diol + Hydrochloric acid
   note: natural substrates
   ids: KEGG R05370
-  (EC SPONTANEOUS): 2,4,5-Trichloro-2,5-cyclohexadiene-1-ol <=> 2,5-Dichlorophenol + Hydrochloric acid
   note: spontaneous; natural substrates
   ids: KEGG R05484
- chlorobenzene dioxygenase (EC 1.14.12.26): chlorobenzene + NADH + H+ + O2 = (1R,2R)-3-chlorocyclohexa-3,5-diene-1,2-diol + NAD+
   note: chlorobenzene dioxygenase; natural substrates
   ids: KEGG R06856; MetaCyc RXN-9858; BRENDA BR52523
- catechol 1,2-dioxygenase (EC 1.13.11.1); hydroxyquinol 1,2-dioxygenase (EC 1.13.11.37); hydroquinone 1,2-dioxygenase (EC 1.13.11.66): hydroxyquinol + O2 = maleylacetate
   note: multi-step reaction (see R04061+R03892); natural substrates, multi-step reaction
   ids: KEGG R03891; MetaCyc RXN-10137; SABIO-RK 3637; BRENDA BR40473
- no enzyme assigned: 5,6-Dichloro-1,3-cyclohexadiene <=> Chlorobenzene + Cl- + H+
   note: following after R05534; natural substrates
   ids: KEGG R05535
- no enzyme assigned: 5,6-Dichloro-1,3-cyclohexadiene <=> Benzene + 2 Cl-
   note: incomplete reaction (unidentified electron-donor)   following after R05534; natural substrates
   ids: KEGG R05536
- maleylacetate reductase (EC 1.3.1.32): 2,3,5-trichloromaleylacetate + NADH = 2,4-dichloro-3-oxohexanedioic acid + NAD+ + Cl-
   note: natural substrates
   ids: KEGG R09137; BRENDA BS258490
- maleylacetate reductase (EC 1.3.1.32): 2,3,5-Trichloromaleylacetate + 2 NADPH + 2 H+ <=> 2,4-Dichloro-3-oxoadipate + 2 NADP+ + Hydrochloric acid
   note: natural substrates
   ids: KEGG R09138
-  (EC 1.3.1): 2,5-Dichloro-2,5-cyclohexadiene-1,4-diol + NAD+ <=> 2,5-Dichlorohydroquinone + NADH + H+
   note: natural substrates
   ids: KEGG R05243
- chlorobenzene dihydrodiol dehydrogenase (EC 1.3.1.119); cis-1,2-dihydrobenzene-1,2-diol dehydrogenase (EC 1.3.1.19): (1R,2R)-3-chlorocyclohexa-3,5-diene-1,2-diol + NAD+ = 3-chlorocatechol + NADH + H+
   note: natural substrates
   ids: KEGG R06857; MetaCyc RXN-9859; BRENDA BR52509
- benzene 1,2-dioxygenase (EC 1.14.12.3); toluene dioxygenase (EC 1.14.12.11): benzene + NADH + H+ + O2 = cis-cyclohexa-3,5-diene-1,2-diol + NAD+
   note: natural substrates
   ids: KEGG R03543; MetaCyc BENZENE-12-DIOXYGENASE-RXN; BRENDA BR40443
- no enzyme assigned: 2,4-Dichloro-3-oxoadipate <=> CO2
   note: unclear reaction; natural substrates
   ids: KEGG R09139
-  (EC 1.13.11); catechol 1,2-dioxygenase (EC 1.13.11.1);  (EC 1.13.11.M6): 3-chlorocatechol + O2 = 2-chloro-cis,cis-muconate
   note: natural substrates
   ids: KEGG R06839; MetaCyc RXN-9860; BRENDA BS260574
- catechol 2,3-dioxygenase (EC 1.13.11.2) [Bacillus subtilis subsp. subtilis str. 168 catE]; biphenyl-2,3-diol 1,2-dioxygenase (EC 1.13.11.39): 3-chlorocatechol + O2 = 2-chloro-2-hydroxy-6-oxohexa-2,4-dienoate
   note: natural substrates
   ids: KEGG R07827; BRENDA BS288886,BS288964
- Chloromuconate cycloisomerase (EC 5.5.1.7): 2-Chloro-cis,cis-muconate <=> trans-4-Carboxymethylenebut-2-en-4-olide + Hydrochloric acid
   note: natural substrates
   ids: KEGG R06840
Gene names in square brackets are Swiss-Prot proteins with that EC number.

Pathway: Chlorocyclohexane and chlorobenzene degradation (KEGG pathway; reactions matched in BKMS-react)